Reaction: S-adenosyl-L-methionine: genistein 4'-O-methyltransferase
KEGG reaction R02931

[Equation]
S-Adenosyl-L-methionine + Genistein <=> S-Adenosyl-L-homocysteine + Biochanin A

[Compounds]
- S-Adenosyl-L-methionine (C00019, C15H22N6O5S)
- S-Adenosyl-L-homocysteine (C00021, C14H20N6O5S)
- Biochanin A (C00814, C16H12O5)
- Genistein (C06563, C15H10O5)

[Substrate-product pairs]
- S-Adenosyl-L-methionine / S-Adenosyl-L-homocysteine (RC00003)
- Biochanin A / Genistein (RC00392)

[Pathways]
- Isoflavonoid biosynthesis (map00943)
- Metabolic pathways (map01100)
- Biosynthesis of secondary metabolites (map01110)

[Enzymes]
- isoflavone 4'-O-methyltransferase (EC 2.1.1.46)
- 2,7,4'-trihydroxyisoflavanone 4'-O-methyltransferase (EC 2.1.1.212)

[Orthologs]
- 2,7,4'-trihydroxyisoflavanone 4'-O-methyltransferase / isoflavone 4'-O-methyltransferase (HI4OMT, K13259)
